Pathway: fatty acid biosynthesis
Organism: Shewanella baltica (strain OS195)

Class: Lipid metabolism

Member: 3-hydroxydecanoyl-[acyl-carrier-protein] dehydratase, gene fabA (Sbal195_2680), UniProt A9L586, EC 4.2.1.59, 5.3.3.14
  a (3R)-hydroxyacyl-[ACP] = a (2E)-enoyl-[ACP] + H2O [RHEA:13097]
  (3R)-hydroxydecanoyl-[ACP] = (2E)-decenoyl-[ACP] + H2O [RHEA:41860]
  (2E)-decenoyl-[ACP] = (3Z)-decenoyl-[ACP] [RHEA:23568]
  Location: Cytoplasm
  Function: Necessary for the introduction of cis unsaturation into fatty acids. Catalyzes the dehydration of (3R)-3-hydroxydecanoyl-ACP to E-(2)-decenoyl-ACP and then its isomerization to Z-(3)-decenoyl-ACP. Can catalyze the dehydratase reaction for beta-hydroxyacyl-ACPs with saturated chain lengths up to 16:0, being most active on intermediate chain length.
  Evidence for the pathway: by sequence model
Member: Enoyl-[acyl-carrier-protein] reductase [NADH], gene fabV (Sbal195_1633), UniProt A9KWI3, EC 1.3.1.9
  a 2,3-saturated acyl-[ACP] + NAD(+) = a (2E)-enoyl-[ACP] + NADH + H(+) [RHEA:10240]
  Function: Involved in the final reduction of the elongation cycle of fatty acid synthesis (FAS II). Catalyzes the reduction of a carbon-carbon double bond in an enoyl moiety that is covalently linked to an acyl carrier protein (ACP).
  Evidence for the pathway: by sequence model
